PSEN1: innate immunity interactions
Curated in InnateDB. Organism: Homo sapiens.

CXCR1 interacts with PSEN1 (physical association). bioluminescence resonance energy transfer, epithelial cell, embryonic kidney cell line, PMID 24914212
Cleavage reaction involving PSEN1 and Casp1 (cleavage; Casp1 as enzyme, PSEN1 as enzyme target). protease assay, PMID 10069390
Cleavage reaction involving PSEN1 and Casp3 (cleavage; Casp3 as enzyme, PSEN1 as enzyme target). protease assay, PMID 10069390
Cleavage reaction involving PSEN1 and Casp4 (cleavage; Casp4 as enzyme, PSEN1 as enzyme target). protease assay, PMID 10069390
Cleavage reaction involving PSEN1 and Casp6 (cleavage; Casp6 as enzyme, PSEN1 as enzyme target). protease assay, PMID 10069390
Cleavage reaction involving PSEN1 and Casp7 (cleavage; Casp7 as enzyme, PSEN1 as enzyme target). protease assay, PMID 10069390
Cleavage reaction involving PSEN1 and Casp8 (cleavage; Casp8 as enzyme, PSEN1 as enzyme target). protease assay, PMID 10069390
Complex of 3 interactors (physical association; CDH1 dna). coimmunoprecipitation, epithelial cell, epidermis, PMID 16126725
Complex of 4 interactors (physical association). experimental knowledge based, PMID 24914212
PSEN1 interacts with GRB2 (physical association). anti bait coimmunoprecipitation, epithelial cell, brain cancer cell line, PMID 17314098
PSEN1 interacts with Grb2 (physical association). anti bait coimmunoprecipitation, fibroblast, embryonic fibroblast cell line, PMID 17314098
PSEN1 interacts with IRAK2 (physical association). anti tag coimmunoprecipitation, epithelial cell, embryonic kidney cell line, PMID 18996842; affinity chromatography technology, PMID 18996842
PSEN1 physically interacts with CDH1 (physical interaction; CDH1 dna). coimmunoprecipitation, epithelial cell, epidermis, PMID 16126725
TRAF6 interacts with PSEN1 (physical association). anti tag coimmunoprecipitation, epithelial cell, embryonic kidney cell line, PMID 18996842; coimmunoprecipitation, epithelial cell, embryonic kidney cell line, PMID 18996842; affinity chromatography technology, PMID 19012753; affinity chromatography technology, PMID 18996842; affinity chromatography technology, PMID 23707529; affinity chromatography technology, PMID 24399296